CMS1 (SGD:S000003993)
Organism: Saccharomyces cerevisiae S288C
Type: Gene Ontology causal activity model

Annotated activities:
- CMS1 has no recorded biological process [GO_REF:0000015]
- CMS1 has no recorded molecular function [GO_REF:0000015]
Other statements:
- CMS1 (located in cytoplasm) [PMID 22842922]
- CMS1 (located in nucleus) [PMID 14562095]
- CMS1 (part of 90S preribosome) [PMID 12150911]